Possible Homo sapiens genes, matched automatically to the figure's text: MVP, MVK, MVD, KLHL27

Caption: Schematic of the putative biosynthetic pathway of DAs in Aconitum plants. The precursors for DA biosynthesis are generated from the Methylerythritol (MEP) and Mevalonate (MVA) pathways. The specific genes within the red-marked enzyme families have been identified, while those marked in gray remain undiscovered, and the enzyme genes marked in blue are predicted from transcriptome sequencing but have not been experimentally validated. DA skeleton rearrangement: cyclases and CYP450; skeleton decoration: CYP450, OMT, and BAHD acyltransferases. Abbreviations: AACT (acetoacetyl-CoA thiolase), HMGR (3-hydroxy-3-methylglutaryl-CoA reductase), HMGS (3-hydroxy-3-methylglutaryl-CoA synthase), MVK (mevalonate kinase), PMK (phosphomevalonate kinase), MVD (mevalonate diphosphate decarboxylase), DXS (1-deoxy-D-xylulose 5-phosphate synthase), DXR (1-deoxy-D-xylulose 5-phosphate reductoisomerase), MCT (2-C-methyl-D-erythritol-4-phosphate cytidylyltransferase), CMK (4-diphosphocytidyl-2-C-methyl-D-erythritol kinase), MDS (2-C-methyl-D-erythritol 2,4-cyclodiphosphate synthase), HDS ((E) -4-hydroxy-3-methylbut-2-enyl-diphosphate synthase )IPPI (isopentenyl diphosphate isomerase), GGPPS (geranylgeranyl pyrophosphate synthase), CPS (ent-copalyl diphosphate synthase), KSL (ent-kaurene synthase-like), KOX (ent-Kaurene oxidase), AS (ent-atisane synthase), AO (ent-atisane oxidases), ATF (L-serine aminotransferases), CYP450 (Cytochrome P450 monooxygenase), and OMT (O-methyltransferase)
Paper: Multi-Omics on Traditional Medicinal Plant of the Genus Aconitum: Current Progress and Prospect. Ting Wang, et al. Molecules. 2025 Jan;30(1). PMC11722372, F2
Pathway figure: The putative biosynthetic pathway of DAs in Aconitum plants
